The monolignol biosynthetic pathway in sorghum based on consensus models from dicot and monocot plants ()
Characterization of Novel Sorghum brown midrib Mutants from an EMS-Mutagenized Population. Scott E. Sattler, et al. G3 (Bethesda). 2014 Nov;4(11):2115-2124. PMC4232537, Figure 1

The monolignol biosynthetic pathway in sorghum based on consensus models from dicot and monocot plants (). The enzymatic steps (gray) are as follows: phenylalanine ammonia lyase (PAL); cinnamate 4-hydroxylase (C4H); 4-coumarate-CoA ligase (4CL); hydroxycinnamoyl CoA:shikimate transferase (HCT); p-coumarate 3-hydroxylase (C3H); caffeoyl shikimate esterase (CSE); caffeoyl CoA O-methyltransferase (CCoAOMT); cinnamyl CoA reductase (CRR); ferulate 5-hydroxylase (F5H); caffeic acid O-methyltransferase (COMT); and cinnamyl alcohol dehydrogenase (CAD). The bmr2, bmr6, and bmr12 mutants are impaired in 4CL, COMT, and CAD enzymatic activities, respectively.
